Reactions recorded in ECMDB (Escherichia coli K-12 MG1655)

GDP-L-Fucose + NADP <= Hydrogen ion + NADPH + GDP-4-Dehydro-6-deoxy-D-mannose; enzyme: cplx0-3881
D-Sedoheptulose 7-phosphate + D-Glyceraldehyde 3-phosphate <=> D-Ribose-5-phosphate + Xylulose 5-phosphate; enzyme: cplx0-1261
D-Sedoheptulose 7-phosphate + D-Glyceraldehyde 3-phosphate <=> D-Ribose-5-phosphate + Xylulose 5-phosphate; enzyme: transketoi-cplx
Oxalacetic acid + Water + Propionyl-CoA <=> Hydrogen ion + Methylcitric acid + Coenzyme A; enzyme: cplx0-251
2-oxopent-4-enoate + Water => 4-Hydroxy-2-oxopentanoate; enzyme: cplx0-7951
a phospholipid olefinic fatty acid + S-Adenosylmethionine => a phospholipid cyclopropane fatty acid + S-Adenosylhomocysteine + Hydrogen ion; enzyme: cfa-cplx
an N-hydroxy-arylamine + Acetyl-CoA <=> an N-acetoxyarylamine + Coenzyme A; enzyme: cplx0-236
Glucosamine-1P + Acetyl-CoA => Hydrogen ion + N-acetyl-α-D-glucosamine 1-phosphate + Coenzyme A; enzyme: nag1p-uridyltrans-cplx
Hydrogen ion + N-acetyl-α-D-glucosamine 1-phosphate + Uridine triphosphate => Uridine diphosphate-N-acetylglucosamine + Pyrophosphate; enzyme: nag1p-uridyltrans-cplx
Adenosine triphosphate + Water + L-alanine-D-glutamate-meso-2,6-diaminoheptanedioate => L-alanine-D-glutamate-meso-2,6-diaminoheptanedioate + ADP + Hydrogen ion + Phosphate (PMID 21988831); enzyme: b1329 and b1244 and b1245 and b1246 and b1247
Dihydroxyacetone + Phosphoenolpyruvic acid => Dihydroxyacetone phosphate + Pyruvic acid; enzyme: cplx0-2081
4-(Cytidine 5'-diphospho)-2-C-methyl-D-erythritol + Adenosine triphosphate => Hydrogen ion + 2-Phospho-4-(cytidine 5'-diphospho)-2-C-methyl-D-erythritol + ADP; enzyme: cplx0-3841
Adenosine triphosphate + a [protein]-L-tyrosine => ADP + a protein-L-tyrosine phosphate + Hydrogen ion; enzyme: eg11826-monomer
Hydrogen ion + 2-C-Methyl-D-erythritol-4-phosphate + Cytidine triphosphate => 4-(Cytidine 5'-diphospho)-2-C-methyl-D-erythritol + Pyrophosphate; enzyme: cplx0-234
Water + Selenium + Adenosine triphosphate => Phosphate + Selenophosphate + Adenosine monophosphate; enzyme: cplx0-7957
S-sulfanyl-[acceptor] + Dethiobiotin + S-Adenosylmethionine => an unsulfurated sulfur acceptor + Biotin + 5'-Deoxyadenosine + L-Methionine + Hydrogen ion; enzyme: biotin-syn-cplx
3-Carboxy-3-hydroxy-isocaproate <=> Isopropylmaleate + Water; enzyme: 3-isopropylmalisom-cplx
3-Isopropylmalate <= Isopropylmaleate + Water; enzyme: 3-isopropylmalisom-cplx
a protein with N-terminal methionine + Water => L-Methionine + Peptides; enzyme: eg10570-monomer
a dipeptide + Water => a standard α amino acid; enzyme: cplx0-3001
Water + Peptides-with-Leader-Sequence => Peptides + Leader-Sequences; enzyme: eg10530-monomer
a nucleoside triphosphate + Water => a nucleoside monophosphate + Pyrophosphate + Hydrogen ion; enzyme: cplx0-7692
NAD + gamma-Hydroxybutyrate <=> Hydrogen ion + NADH + Succinic acid semialdehyde; enzyme: cplx0-7794
2,3-diaminopropanoate + Water => Hydrogen ion + Ammonia + Pyruvic acid; enzyme: cplx0-1401
ADP-D-Glycero-D-manno-heptose => ADP-L-Glycero-D-manno-heptose; enzyme: cplx0-3681
NAD(P)+ + 6-Phosphogluconic acid => NAD(P)H + D-Ribulose 5-phosphate + Carbon dioxide; enzyme: 6pglucondehydrog-cplx
Hydrogen ion + L-Alanine + pimeloyl-CoA => Carbon dioxide + Coenzyme A + 8-Amino-7-oxononanoate; enzyme: 7kapsyn-cplx
L-Alanine + Hydrogen ion + Pimeloyl-ACPs => 8-Amino-7-oxononanoate + Carbon dioxide + ACP; enzyme: 7kapsyn-cplx
Adenosine triphosphate + Ferric enterobactin + Water => ADP + Phosphate + Ferric enterobactin + Hydrogen ion; enzyme: abc-10-cplx
Adenosine triphosphate + Ferric hydroxamate + Water => ADP + Phosphate + Ferric hydroxamate; enzyme: abc-11-cplx
Adenosine triphosphate + L-Glutamine + Water => ADP + Phosphate + L-Glutamine + Hydrogen ion; enzyme: abc-12-cplx
Adenosine triphosphate + L-Glutamate + Water => ADP + Phosphate + L-Glutamate + Hydrogen ion; enzyme: abc-13-cplx
Adenosine triphosphate + L-Aspartic acid + Water => L-Aspartic acid + ADP + Phosphate + Hydrogen ion; enzyme: abc-13-cplx
Adenosine triphosphate + L-Histidine + Water => ADP + Phosphate + L-Histidine + Hydrogen ion; enzyme: abc-14-cplx
Adenosine triphosphate + L-Isoleucine + Water => ADP + Phosphate + L-Isoleucine + Hydrogen ion; enzyme: abc-15-cplx
Adenosine triphosphate + L-Leucine + Water => ADP + Phosphate + L-Leucine + Hydrogen ion; enzyme: abc-15-cplx
Adenosine triphosphate + L-Valine + Water => ADP + Phosphate + L-Valine + Hydrogen ion; enzyme: abc-15-cplx
Adenosine triphosphate + D-Maltose + Water => ADP + Phosphate + D-Maltose + Hydrogen ion; enzyme: abc-16-cplx
Maltotriose + Adenosine triphosphate + Water => ADP + Phosphate + Maltotriose + Hydrogen ion; enzyme: abc-16-cplx
Maltotetraose + Adenosine triphosphate + Water => ADP + Maltotetraose + Phosphate + Hydrogen ion; enzyme: abc-16-cplx
Adenosine triphosphate + D-Galactose + Water => ADP + Phosphate + D-Galactose + Hydrogen ion; enzyme: abc-18-cplx
Adenosine triphosphate + Molybdate + Water => ADP + Phosphate + Molybdate + Hydrogen ion; enzyme: abc-19-cplx
Water + L-Arabinose + Adenosine triphosphate => L-Arabinose + Phosphate + ADP + Hydrogen ion; enzyme: abc-2-cplx
Adenosine triphosphate + Water + an alkylphosphonate => ADP + Phosphate + an alkylphosphonate + Hydrogen ion; enzyme: abc-23-cplx
Adenosine triphosphate + Spermidine + Water => ADP + Phosphate + Spermidine + Hydrogen ion; enzyme: abc-24-cplx
Adenosine triphosphate + Putrescine + Water => ADP + Phosphate + Putrescine + Hydrogen ion; enzyme: abc-24-cplx
Adenosine triphosphate + Putrescine + Water => ADP + Phosphate + Putrescine + Hydrogen ion; enzyme: abc-25-cplx
Adenosine triphosphate + L-Proline + Water => ADP + Phosphate + L-Proline + Hydrogen ion; enzyme: abc-26-cplx
a quaternary amine + Water + Adenosine triphosphate => a quaternary amine + Phosphate + ADP + Hydrogen ion; enzyme: abc-26-cplx
Adenosine triphosphate + Phosphate + Water => ADP + Phosphate + Hydrogen ion; enzyme: abc-27-cplx
Adenosine triphosphate + beta-D-Ribopyranose + Water => ADP + Phosphate + beta-D-Ribopyranose + Hydrogen ion; enzyme: abc-28-cplx
L-Lysine + Adenosine triphosphate + Water => L-Lysine + ADP + Phosphate + Hydrogen ion; enzyme: abc-3-cplx
Adenosine triphosphate + Ornithine + Water => ADP + Phosphate + Ornithine + Hydrogen ion; enzyme: abc-3-cplx
Adenosine triphosphate + L-Arginine + Water => ADP + Phosphate + L-Arginine + Hydrogen ion; enzyme: abc-3-cplx
Adenosine triphosphate + Thiamine + Water => ADP + Phosphate + Thiamine + Hydrogen ion; enzyme: abc-32-cplx
Adenosine triphosphate + D-Xylose + Water => ADP + Phosphate + D-Xylose + Hydrogen ion; enzyme: abc-33-cplx
Adenosine triphosphate + Glycerol 3-phosphate + Water => ADP + Phosphate + Glycerol 3-phosphate + Hydrogen ion; enzyme: abc-34-cplx
Glycerol 2-phosphate + Water + Adenosine triphosphate => Glycerol 2-phosphate + ADP + Hydrogen ion + Phosphate; enzyme: abc-34-cplx
Adenosine triphosphate + L-Leucine + Water => ADP + Phosphate + L-Leucine + Hydrogen ion; enzyme: abc-304-cplx
Adenosine triphosphate + L-Arginine + Water => ADP + Phosphate + L-Arginine + Hydrogen ion; enzyme: abc-4-cplx